Enzyme: PTPN13
Organism: Homo sapiens
Modification: phosphorylation
Protein name: Tyrosine-protein phosphatase non-receptor type 13

Substrates and sites (the sources may list a subunit or partner of the modifying enzyme):
1. INSR: Tyr999 [SIGNOR; PMID 15611135]; Tyr1185 [SIGNOR; PMID 15611135]; Tyr1189 [SIGNOR; PMID 15611135]; Tyr1190 [SIGNOR; PMID 15611135]
2. NFKBIA: Tyr42 [SIGNOR; PMID 11106428]
3. TRIP6: Tyr55 [SIGNOR; PMID 17591779]